Chloroethylene oxide
KEGG compound C20303

Properties
Formula: C2H3ClO
Exact mass: 77.9872
Mol weight: 78.50

Reactions
Chloroethylene oxide + Coenzyme M <=> 2-Chloro-2-hydroxyethyl-CoM (R11899, EC 4.4.1.23)
Vinyl chloride + NADH + H+ + Oxygen <=> Chloroethylene oxide + NAD+ + H2O (R11901, EC 1.14.13.69)

Pathways
Chloroalkane and chloroalkene degradation (map00625)
Microbial metabolism in diverse environments (map01120)
Chemical carcinogenesis - DNA adducts (map05204)

Networks
DNA adduct formation (cancer) (nt06250)

Cross-references
CAS: 7763-77-1
PubChem: 163312041
